Organism: Homo sapiens
Source: UniProt keyword, keyword

Members (8599):
2, A1CF, A2M, A2ML1, AAAS, AADAT, AAGAB, AAK1, AAMDC, AANAT, AAR2, AARS1, AARS2, AASDHPPT, AASS, AATF, ABCA1, ABCA3, ABCA4, ABCA7, ABCB1, ABCB10, ABCB11, ABCB4, ABCB6, ABCB7, ABCB8, ABCC1, ABCC2, ABCC3, ABCC4, ABCC5, ABCC6, ABCC8, ABCD1, ABCD3, ABCD4, ABCE1, ABCF1, ABCG1, ABCG2, ABCG5, ABCG8, ABHD14B, ABHD6, ABI1, ABI2, ABL1, ABL2, ABLIM2
ABLIM3, ABO, ABRACL, ABRAXAS1, ABRAXAS2, ACAA1, ACAA2, ACACA, ACACB, ACAD11, ACAD8, ACAD9, ACADL, ACADM, ACADS, ACADSB, ACADVL, ACAN, ACAP1, ACAP2, ACAT1, ACAT2, ACBD3, ACBD4, ACBD5, ACBD6, ACBD7, ACD, ACE, ACE2, ACER3, ACHE, ACIN1, ACKR1, ACKR2, ACKR3, ACLY, ACMSD, ACO1, ACOD1, ACOT11, ACOT12, ACOT13, ACOT2, ACOT4, ACOT7, ACP1, ACP3, ACP5, ACP6
ACSM2A, ACSS1, ACTA1, ACTB, ACTC1, ACTG1, ACTG2, ACTL6A, ACTL7A, ACTN1, ACTN2, ACTN3, ACTN4, ACTR2, ACTR3, ACTR5, ACTR6, ACTR8, ACVR1, ACVR1B, ACVR2A, ACVR2B, ACVRL1, ACY1, ACYP1, ADA, ADA2, ADAM10, ADAM17, ADAM22, ADAM33, ADAM8, ADAMTS1, ADAMTS13, ADAMTS4, ADAMTS5, ADAP1, ADAR, ADARB1, ADAT2, ADCY10, ADCY5, ADCYAP1, ADCYAP1R1, ADGRB2, ADGRB3, ADGRD1, ADGRE2, ADGRE5, ADGRF1
ADGRG1, ADGRG3, ADGRG4, ADGRG5, ADGRL3, ADH1A, ADH1B, ADH1C, ADH4, ADH5, ADH7, ADI1, ADIPOQ, ADIPOR1, ADIPOR2, ADK, ADM, ADM2, ADO, ADORA1, ADORA2A, ADORA2B, ADORA3, ADPRH, ADPRS, ADRA1A, ADRA2A, ADRA2B, ADRA2C, ADRB1, ADRB2, ADRB3, ADRM1, ADSL, ADSS2, AEBP2, AFAP1L2, AFDN, AFF1, AFF4, AFG2A, AFG2B, AFG3L2, AFM, AFP, AGA, AGAP1, AGAP2, AGAP3, AGBL5
AGER, AGFG1, AGK, AGO1, AGO2, AGO3, AGO4, AGR2, AGR3, AGRN, AGRP, AGT, AGTR1, AGTR2, AGXT, AHCTF1, AHCY, AHCYL1, AHCYL2, AHI1, AHNAK, AHNAK2, AHR, AHRR, AHSA1, AHSP, AICDA, AIF1, AIF1L, AIFM1, AIFM2, AIFM3, AIM2, AIMP1, AIMP2, AIP, AIPL1, AIRE, AIRIM, AK1, AK2, AK3, AK4, AK5, AK6, AKAP10, AKAP13, AKAP5, AKAP7, AKIRIN2
AKR1A1, AKR1B1, AKR1B10, AKR1C1, AKR1C2, AKR1C3, AKR1C4, AKR1D1, AKR7A2, AKR7A3, AKT1, AKT1S1, AKT2, AKT3, AKTIP, ALAD, ALAS2, ALB, ALCAM, ALDH18A1, ALDH1A1, ALDH1A2, ALDH1A3, ALDH1B1, ALDH1L1, ALDH2, ALDH3A1, ALDH3A2, ALDH4A1, ALDH5A1, ALDH6A1, ALDH7A1, ALDH9A1, ALDOA, ALDOB, ALDOC, ALK, ALKAL1, ALKAL2, ALKBH1, ALKBH2, ALKBH3, ALKBH5, ALKBH6, ALKBH7, ALKBH8, ALOX12, ALOX15B, ALOX5, ALOX5AP
ALOXE3, ALPK1, ALPL, ALPP, ALX4, ALYREF, AMBP, AMBRA1, AMD1, AMDHD2, AMER1, AMFR, AMH, AMHR2, AMN, AMOT, AMPD2, AMPH, AMT, AMY1A, AMY2A, ANAPC1, ANAPC10, ANAPC11, ANAPC13, ANAPC15, ANAPC16, ANAPC2, ANAPC4, ANAPC5, ANAPC7, ANG, ANGEL2, ANGPT1, ANGPT2, ANGPTL2, ANGPTL3, ANGPTL4, ANGPTL6, ANK1, ANK2, ANK3, ANKRA2, ANKRD13D, ANKRD27, ANKRD30A, ANKS1A, ANKS1B, ANKS3, ANKS6
ANLN, ANO10, ANOS1, ANP32A, ANP32B, ANP32E, ANPEP, ANTXR1, ANTXR2, ANXA1, ANXA11, ANXA13, ANXA2, ANXA3, ANXA4, ANXA5, ANXA6, ANXA7, ANXA8, AOAH, AOC1, AOC3, AOX1, AP1B1, AP1G1, AP1G2, AP1S1, AP1S3, AP2B1, AP2M1, AP2S1, AP3B1, AP3D1, AP3M1, AP3S1, AP4B1, AP4M1, APAF1, APBA1, APBA3, APBB1, APBB1IP, APBB3, APC, APCS, APELA, APEX1, APH1A, APH1B, API5
APIP, APLF, APLN, APLNR, APLP1, APLP2, APOA1, APOA4, APOB, APOBEC1, APOBEC2, APOBEC3A, APOBEC3B, APOBEC3C, APOBEC3F, APOBEC3G, APOBEC3H, APOC1, APOC2, APOC3, APOD, APOE, APOH, APOL1, APOL2, APOM, APP, APPBP2, APPL1, APPL2, APRT, APTX, AQP1, AQP10, AQP2, AQP4, AQP5, AQP7, AQR, AR, ARAF, ARAP1, ARAP2, ARAP3, ARC, AREG, AREL1, ARF1, ARF3, ARF4
ARF5, ARF6, ARFGAP1, ARFGAP2, ARFGAP3, ARFGEF1, ARFGEF2, ARFIP2, ARG1, ARG2, ARHGAP1, ARHGAP10, ARHGAP11A, ARHGAP15, ARHGAP20, ARHGAP21, ARHGAP25, ARHGAP26, ARHGAP27, ARHGAP32, ARHGAP35, ARHGAP4, ARHGAP45, ARHGAP5, ARHGAP9, ARHGDIA, ARHGDIB, ARHGEF1, ARHGEF11, ARHGEF12, ARHGEF16, ARHGEF19, ARHGEF2, ARHGEF25, ARHGEF26, ARHGEF28, ARHGEF4, ARHGEF6, ARHGEF7, ARHGEF9, ARID1A, ARID1B, ARID2, ARID3A, ARID4A, ARID4B, ARID5B, ARIH1, ARIH2, ARK2C
ARL1, ARL14EP, ARL15, ARL2, ARL2BP, ARL5A, ARL5B, ARL6, ARL8A, ARL8B, ARMC7, ARMC8, ARMT1, ARNT, ARPC1A, ARPC1B, ARPC2, ARPC3, ARPC4, ARPC5, ARPC5L, ARPIN, ARPP19, ARRB1, ARRDC3, ARSA, ARSB, ARTN, AS3MT, ASAH1, ASAH2, ASAP1, ASAP3, ASB11, ASB7, ASB9, ASCC1, ASCC2, ASCC3, ASF1A, ASF1B, ASGR1, ASGR2, ASH1L, ASH2L, ASIC1, ASIC2, ASIP, ASL, ASMT
ASMTL, ASNS, ASPA, ASPH, ASPSCR1, ASRGL1, ASS1, ASTL, ASTN2, ASXL1, ASXL2, ATAD1, ATAD2, ATAD2B, ATAD5, ATAT1, ATE1, ATF2, ATF4, ATF7IP, ATG101, ATG12, ATG13, ATG14, ATG16L1, ATG2A, ATG3, ATG4A, ATG4B, ATG5, ATG9A, ATG9B, ATIC, ATL1, ATL3, ATM, ATOX1, ATP11C, ATP13A2, ATP1A1, ATP1A3, ATP1A4, ATP1B1, ATP2A2, ATP2B1, ATP2B4, ATP2C1, ATP5F1A, ATP5F1B, ATP5F1C
ATP5F1D, ATP5F1E, ATP5IF1, ATP5MC1, ATP5ME, ATP5MF, ATP5MG, ATP5MJ, ATP5PB, ATP5PD, ATP5PF, ATP5PO, ATP6AP1, ATP6AP2, ATP6V0A1, ATP6V0A4, ATP6V0B, ATP6V0C, ATP6V0D1, ATP6V0E1, ATP6V1A, ATP6V1B2, ATP6V1C1, ATP6V1D, ATP6V1E1, ATP6V1F, ATP6V1G1, ATP6V1H, ATP7A, ATP7B, ATP8A1, ATP8B1, ATR, ATRIP, ATRX, ATXN1, ATXN2, ATXN3, ATXN3L, ATXN7, ATXN7L3, AUH, AUP1, AURKA, AURKAIP1, AURKB, AURKC, AVIL, AVP, AVPR1A
AVPR2, AXIN1, AXIN2, AXL, AZGP1, AZI2, AZIN1, AZU1, B2M, B3GAT1, B3GAT2, B3GAT3, B3GNT2, B4GALT1, B4GALT7, BABAM1, BABAM2, BACE1, BACE2, BACH1, BACH2, BAD, BAG1, BAG4, BAG5, BAG6, BAIAP2, BAIAP2L1, BAK1, BANF1, BANP, BAP1, BARD1, BARHL2, BARX1, BAX, BAZ1A, BAZ1B, BAZ2A, BAZ2B, BBC3, BBIP1, BBOX1, BBS1, BBS4, BBS5, BBS9, BCAM, BCAP29, BCAP31
BCAR1, BCAR3, BCAS2, BCAT1, BCAT2, BCCIP, BCDIN3D, BCHE, BCKDHA, BCKDHB, BCKDK, BCL10, BCL11A, BCL2, BCL2A1, BCL2L1, BCL2L10, BCL2L11, BCL2L15, BCL2L2, BCL3, BCL6, BCL9, BCL9L, BCLAF1, BCOR, BCORL1, BCR, BDH2, BDKRB1, BDKRB2, BDNF, BDP1, BECN1, BECN2, BEND3, BEND6, BEST1, BEST2, BET1, BGLAP, BHMT, BICC1, BICD2, BID, BIN1, BIN2, BIRC2, BIRC3, BIRC5
BIRC6, BIRC7, BIRC8, BLM, BLMH, BLNK, BLVRA, BLVRB, BMAL1, BMAL2, BMF, BMI1, BMP1, BMP10, BMP2, BMP2K, BMP3, BMP6, BMP7, BMPR1A, BMPR1B, BMPR2, BMS1, BMX, BNIP3, BNIP5, BOC, BOK, BOLA1, BOLA3, BOP1, BPGM, BPHL, BPI, BPIFA1, BPNT1, BPTF, BRAF, BRAT1, BRCA1, BRCA2, BRCC3, BRD1, BRD2, BRD3, BRD4, BRD7, BRD9, BRDT, BRF2
BRIP1, BRIX1, BRK1, BRME1, BRMS1, BROX, BRPF1, BRPF3, BRS3, BRWD1, BSCL2, BSG, BST1, BST2, BTBD2, BTBD6, BTC, BTF3, BTG2, BTK, BTLA, BTN2A1, BTN2A2, BTN3A1, BTN3A2, BTN3A3, BTRC, BUB1, BUB1B, BUD13, BUD23, BUD31, BYSL, C11orf54, C11orf68, C11orf98, C19orf53, C1QA, C1QB, C1QBP, C1QC, C1QTNF5, C1R, C1S, C2, C2CD2L, C2orf88, C3, C3AR1, C4A
C4B, C4BPA, C5, C5AR1, C6, C7, C8A, C8B, C8G, C9, C9orf72, C9orf78, CA1, CA12, CA13, CA14, CA2, CA3, CA4, CA6, CA7, CA8, CA9, CAB39, CAB39L, CABIN1, CABP1, CABP7, CACNA1A, CACNA1B, CACNA1C, CACNA1D, CACNA1E, CACNA1G, CACNA1H, CACNA1I, CACNA1S, CACNA2D1, CACNB1, CACNB2, CACNB3, CACNB4, CACNG2, CACTIN, CACYBP, CAD, CADM1, CADM3, CADPS, CALB1
CALCA, CALCOCO2, CALCR, CALCRL, CALHM1, CALHM2, CALHM4, CALHM5, CALHM6, CALM1, CALM2, CALM3, CALML3, CALML5, CALR, CAMK1, CAMK1D, CAMK1G, CAMK2A, CAMK2B, CAMK2D, CAMK2G, CAMK4, CAMKK1, CAMKK2, CAMKMT, CAMLG, CAMP, CAMSAP1, CAMTA1, CAND1, CAND2, CANT1, CAP1, CAPG, CAPN1, CAPN13, CAPN2, CAPN3, CAPN5, CAPN7, CAPN8, CAPN9, CAPNS1, CAPRIN1, CAPRIN2, CAPS, CAPZA1, CAPZB, CARD11
CARD18, CARD19, CARD8, CARD9, CARHSP1, CARM1, CARMIL1, CARNMT1, CARTPT, CASC3, CASK, CASKIN1, CASKIN2, CASP1, CASP2, CASP3, CASP4, CASP6, CASP7, CASP8, CASP8AP2, CASP9, CASQ1, CASQ2, CASR, CASS4, CASTOR1, CAT, CAV1, CAVIN1, CBFA2T3, CBFB, CBL, CBLB, CBLC, CBLIF, CBLN1, CBR1, CBR3, CBR4, CBS, CBX1, CBX2, CBX3, CBX4, CBX5, CBX6, CBX7, CBX8, CBY1
CCAR2, CCDC12, CCDC124, CCDC22, CCDC25, CCDC39, CCDC40, CCDC47, CCDC50, CCDC61, CCDC65, CCDC8, CCDC86, CCDC88A, CCDC89, CCDC90B, CCDC91, CCDC93, CCK, CCKAR, CCKBR, CCL1, CCL11, CCL13, CCL14, CCL15, CCL16, CCL17, CCL18, CCL19, CCL2, CCL20, CCL21, CCL23, CCL24, CCL26, CCL27, CCL28, CCL3, CCL4, CCL5, CCL7, CCL8, CCM2, CCN1, CCNA2, CCNB1, CCNC, CCND1, CCND2
CCND3, CCNDBP1, CCNE1, CCNE2, CCNF, CCNH, CCNK, CCNT1, CCNT2, CCPG1, CCR1, CCR2, CCR3, CCR5, CCR6, CCR7, CCR8, CCR9, CCS, CCT2, CCT3, CCT4, CCT5, CCT6A, CCT7, CCT8, CD109, CD14, CD160, CD163, CD163L1, CD180, CD19, CD1A, CD1B, CD1C, CD1D, CD1E, CD2, CD200R1, CD207, CD209, CD22, CD226, CD247, CD27, CD274, CD28, CD2AP, CD2BP2
CD300A, CD300LF, CD302, CD320, CD33, CD36, CD38, CD3D, CD3E, CD3G, CD4, CD40, CD40LG, CD44, CD46, CD47, CD48, CD5, CD52, CD53, CD55, CD58, CD59, CD5L, CD6, CD69, CD70, CD74, CD79A, CD79B, CD80, CD81, CD83, CD84, CD86, CD8A, CD9, CD93, CD96, CD99, CDA, CDC123, CDC14B, CDC16, CDC20, CDC23, CDC25A, CDC25B, CDC25C, CDC26
CDC27, CDC34, CDC37, CDC40, CDC42, CDC42BPB, CDC45, CDC5L, CDC6, CDC7, CDC73, CDCA2, CDCA7, CDCA7L, CDCA8, CDH1, CDH13, CDH17, CDH23, CDH3, CDH6, CDHR2, CDHR3, CDHR5, CDK1, CDK11B, CDK12, CDK13, CDK16, CDK2, CDK2AP1, CDK2AP2, CDK3, CDK4, CDK5, CDK5R1, CDK5RAP2, CDK5RAP3, CDK6, CDK7, CDK8, CDK9, CDKL1, CDKL2, CDKL3, CDKL5, CDKN1A, CDKN1B, CDKN2A, CDKN2C
CDKN2D, CDKN3, CDNF, CDO1, CDON, CDT1, CDX1, CDX2, CDY1, CDY2A, CDYL, CDYL2, CEACAM1, CEACAM3, CEACAM5, CEACAM6, CEACAM7, CEACAM8, CEBPA, CEBPB, CEBPE, CECR2, CEL, CELF1, CELF2, CELF3, CELF4, CELF5, CELF6, CELSR1, CEMIP2, CEMP1, CENATAC, CENPA, CENPB, CENPC, CENPE, CENPH, CENPI, CENPK, CENPL, CENPM, CENPN, CENPO, CENPP, CENPQ, CENPS, CENPT, CENPU, CENPW
CENPX, CEP104, CEP120, CEP135, CEP152, CEP164, CEP170, CEP192, CEP250, CEP350, CEP43, CEP44, CEP55, CEP57, CEP63, CEP85, CEPT1, CERS6, CERT1, CES1, CETN2, CETP, CFAP100, CFAP107, CFAP126, CFAP141, CFAP144, CFAP161, CFAP184, CFAP20, CFAP210, CFAP251, CFAP263, CFAP276, CFAP299, CFAP410, CFAP43, CFAP44, CFAP45, CFAP52, CFAP53, CFAP57, CFAP58, CFAP61, CFAP68, CFAP73, CFAP77, CFAP90, CFAP91, CFAP95
CFB, CFD, CFH, CFHR1, CFHR2, CFI, CFL1, CFL2, CFLAR, CFP, CFTR, CGA, CGAS, CGB8, CGRRF1, CHAC2, CHAD, CHAF1A, CHAF1B, CHAMP1, CHAT, CHCHD1, CHCHD4, CHCHD5, CHCHD7, CHD1, CHD1L, CHD4, CHD5, CHD6, CHD7, CHD8, CHEK1, CHEK2, CHFR, CHGA, CHI3L1, CHI3L2, CHIA, CHIC2, CHID1, CHIT1, CHKA, CHKB, CHMP1A, CHMP1B, CHMP2A, CHMP2B, CHMP3, CHMP4A
CHMP4B, CHMP4C, CHMP5, CHMP6, CHN1, CHN2, CHORDC1, CHP1, CHP2, CHRM1, CHRM2, CHRM3, CHRM4, CHRM5, CHRNA1, CHRNA2, CHRNA3, CHRNA4, CHRNA7, CHRNA9, CHRNB2, CHRNB3, CHRNB4, CHTF18, CHUK, CHURC1, CIAO1, CIAO2A, CIAPIN1, CIB1, CIB2, CIB3, CIBAR1, CIC, CIDEA, CIDEB, CIMIP2B, CIMIP2C, CINP, CIP2A, CIR1, CIRBP, CISD1, CISD2, CISD3, CITED2, CIZ1, CKAP5, CKB, CKM
CKMT1A, CKMT2, CKS1B, CKS2, CLASP1, CLASP2, CLC, CLCA1, CLCF1, CLCN1, CLCN2, CLCN5, CLCN6, CLCN7, CLCNKA, CLDN2, CLDN4, CLDN9, CLEC10A, CLEC12A, CLEC1B, CLEC2A, CLEC2D, CLEC3B, CLEC4A, CLEC4C, CLEC4D, CLEC4E, CLEC4M, CLEC5A, CLEC6A, CLEC9A, CLIC1, CLIC2, CLIC3, CLIC4, CLIC5, CLINT1, CLIP1, CLIP2, CLIP3, CLIP4, CLK1, CLK2, CLK3, CLK4, CLN5, CLNS1A, CLOCK, CLP1
CLPB, CLPP, CLSPN, CLTA, CLTC, CLU, CLXN, CLYBL, CMA1, CMC4, CMKLR1, CMKLR2, CMPK1, CMTR1, CNDP1, CNDP2, CNEP1R1, CNGA1, CNGA3, CNGB1, CNGB3, CNIH2, CNKSR1, CNKSR2, CNN1, CNN2, CNNM2, CNNM3, CNNM4, CNOT1, CNOT10, CNOT11, CNOT2, CNOT3, CNOT4, CNOT6, CNOT6L, CNOT7, CNOT9, CNP, CNR1, CNR2, CNTF, CNTFR, CNTN1, CNTN2, CNTN3, CNTN5, CNTNAP2, CNTNAP4
COA6, COA7, COBL, COBLL1, COCH, COG4, COL10A1, COL15A1, COL17A1, COL18A1, COL1A1, COL1A2, COL20A1, COL26A1, COL2A1, COL3A1, COL4A1, COL4A2, COL4A3, COL4A4, COL4A5, COL5A1, COL6A3, COL9A1, COL9A2, COL9A3, COLEC11, COLEC12, COLQ, COMMD1, COMMD10, COMMD2, COMMD3, COMMD4, COMMD5, COMMD6, COMMD7, COMMD8, COMMD9, COMP, COMT, COMTD1, COP1, COPA, COPB2, COPE, COPG1, COPS2, COPS3, COPS4
COPS5, COPS6, COPS7A, COPS7B, COPS8, COPZ1, COQ7, COQ8A, COQ9, CORO1C, CORO6, CORT, COTL1, COX17, COX4I1, COX5A, COX5B, COX6A1, COX6B1, COX6C, COX7A2, COX7B, COX7C, COX8A, CP, CPA1, CPA2, CPA4, CPAP, CPB1, CPB2, CPD, CPEB1, CPEB3, CPEB4, CPLX1, CPM, CPN1, CPO, CPOX, CPS1, CPSF1, CPSF2, CPSF3, CPSF4, CPSF6, CPSF7, CPT1A, CPT1C, CPTP
CR1, CR2, CRABP1, CRABP2, CRACR2A, CRADD, CRAT, CRB1, CRB2, CRB3, CRBN, CRCP, CREB1, CREBBP, CREG1, CRH, CRHR1, CRHR2, CRIP2, CRIPT, CRISP2, CRK, CRKL, CRLF1, CRLF2, CRMP1, CRNKL1, CROCC, CRP, CRPPA, CRTAM, CRTAP, CRTC1, CRTC2, CRX, CRYAA, CRYAB, CRYBA4, CRYBB1, CRYBB2, CRYBB3, CRYBG1, CRYGB, CRYGC, CRYGD, CRYGS, CRYL1, CRYM, CRYZ, CRYZL1
CS, CSAD, CSDE1, CSF1, CSF1R, CSF2, CSF2RA, CSF2RB, CSF3, CSF3R, CSH1, CSK, CSMD1, CSNK1A1, CSNK1D, CSNK1E, CSNK1G1, CSNK1G2, CSNK1G3, CSNK2A1, CSNK2A2, CSNK2B, CSPG4, CSRP3, CST3, CST5, CST6, CST7, CSTA, CSTB, CSTF1, CSTF2, CSTF3, CTAG1B, CTBP1, CTBP2, CTC1, CTCF, CTDNEP1, CTDP1, CTDSP1, CTDSP2, CTDSPL, CTH, CTLA4, CTNNA1, CTNNA2, CTNNB1, CTNNBIP1, CTNNBL1
CTNND1, CTNS, CTPS1, CTPS2, CTR9, CTRC, CTSA, CTSB, CTSC, CTSD, CTSE, CTSF, CTSG, CTSH, CTSK, CTSL, CTSS, CTSV, CTSZ, CTTN, CUBN, CUEDC1, CUL1, CUL2, CUL3, CUL4A, CUL4B, CUL5, CUL7, CUL9, CUTA, CUTC, CUX1, CUX2, CWC15, CWC22, CWC25, CWC27, CWF19L1, CWF19L2, CX3CL1, CX3CR1, CXADR, CXCL1, CXCL10, CXCL11, CXCL12, CXCL13, CXCL14, CXCL2
CXCL3, CXCL5, CXCL6, CXCL8, CXCR1, CXCR2, CXCR3, CXCR4, CXXC1, CXXC4, CXXC5, CYB5A, CYB5B, CYB5D1, CYB5R3, CYB5R4, CYBA, CYBB, CYBC1, CYBRD1, CYC1, CYCS, CYFIP1, CYGB, CYLD, CYP11A1, CYP11B1, CYP11B2, CYP17A1, CYP19A1, CYP1A1, CYP1A2, CYP1B1, CYP21A2, CYP2A13, CYP2A6, CYP2B6, CYP2C18, CYP2C19, CYP2C8, CYP2C9, CYP2D6, CYP2E1, CYP2R1, CYP3A4, CYP3A5, CYP3A7, CYP46A1, CYP51A1, CYP7A1
CYP8B1, CYREN, CYRIB, CYSLTR1, CYTH1, CYTH2, CYTH3, CYTIP, CZIB, D2HGDH, DAAM1, DAB2, DACH1, DAD1, DAG1, DAO, DAP3, DAPK1, DAPK2, DAPK3, DAPP1, DARS1, DARS2, DAW1, DAXX, DAZAP1, DBF4, DBH, DBI, DBN1, DBNL, DBT, DCAF1, DCAF12, DCAF13, DCAF15, DCAF16, DCAF4, DCAF5, DCAF6, DCAF8, DCC, DCD, DCDC2, DCHS1, DCK, DCLK1, DCLRE1A, DCLRE1B, DCLRE1C
DCP1A, DCP2, DCPS, DCT, DCTD, DCTN1, DCTN5, DCTN6, DCTPP1, DCUN1D1, DCUN1D2, DCUN1D3, DCUN1D4, DCX, DCXR, DDA1, DDAH1, DDB1, DDB2, DDC, DDI1, DDI2, DDIT4, DDO, DDOST, DDR1, DDR2, DDRGK1, DDT, DDX1, DDX10, DDX17, DDX18, DDX19B, DDX20, DDX21, DDX23, DDX25, DDX28, DDX39A, DDX39B, DDX3X, DDX41, DDX42, DDX46, DDX47, DDX5, DDX50, DDX52, DDX53
DDX54, DDX59, DDX6, DEAF1, DECR1, DECR2, DEFA1B, DEFA3, DEFA4, DEFA5, DEFA6, DEFB1, DEFB103B, DEFB104A, DEFB106B, DEFB4A, DEK, DELE1, DENND10, DENND1A, DENND1B, DENND4C, DENR, DEPDC1, DEPDC5, DEPTOR, DERL1, DESI1, DET1, DFFA, DFFB, DGAT1, DGCR8, DGKA, DGKD, DGKZ, DGUOK, DHDDS, DHFR, DHH, DHODH, DHPS, DHRS1, DHRS11, DHRS4, DHTKD1, DHX15, DHX16, DHX30, DHX36
DHX37, DHX38, DHX58, DHX8, DHX9, DIABLO, DIAPH1, DIAPH3, DICER1, DIDO1, DIMT1, DIRAS1, DIRAS2, DIRAS3, DIS3, DIS3L, DIS3L2, DISC1, DISP1, DIXDC1, DKC1, DKK1, DKK4, DLAT, DLC1, DLD, DLG1, DLG2, DLG3, DLG4, DLG5, DLGAP1, DLGAP5, DLL1, DLL4, DLST, DLX3, DLX5, DMAP1, DMBT1, DMC1, DMD, DMGDH, DMKN, DMPK, DMRT1, DMTF1, DMTN, DNA2, DNAAF10
DNAH1, DNAH2, DNAH3, DNAH5, DNAH6, DNAH7, DNAH9, DNAI1, DNAI2, DNAI3, DNAI4, DNAI7, DNAJA1, DNAJA2, DNAJA3, DNAJB1, DNAJB12, DNAJB13, DNAJB2, DNAJB3, DNAJB6, DNAJB8, DNAJB9, DNAJC1, DNAJC12, DNAJC17, DNAJC2, DNAJC24, DNAJC27, DNAJC3, DNAJC30, DNAJC5, DNAJC8, DNAJC9, DNAL1, DNALI1, DNASE1, DNASE1L3, DND1, DNM1, DNM1L, DNM2, DNM3, DNMBP, DNMT1, DNMT3A, DNMT3B, DNMT3L, DNPEP, DNPH1
DNTT, DNTTIP1, DNTTIP2, DOC2A, DOCK1, DOCK10, DOCK2, DOCK5, DOCK7, DOCK9, DOHH, DOK1, DOK2, DOK5, DOT1L, DPAGT1, DPEP1, DPEP3, DPF2, DPF3, DPH3, DPP10, DPP3, DPP4, DPP6, DPP7, DPP8, DPP9, DPPA3, DPY30, DPYS, DPYSL2, DPYSL3, DPYSL4, DPYSL5, DR1, DRAP1, DRAXIN, DRC1, DRC3, DRC7, DRD1, DRD2, DRD3, DRD4, DRD5, DRG1, DROSHA, DSC1, DSC2
DSCAM, DSCAML1, DSE, DSG2, DSG3, DSN1, DSP, DST, DTD1, DTL, DTNA, DTX1, DTX2, DTX3L, DTYMK, DUOX1, DUOXA1, DUS2, DUSP1, DUSP10, DUSP11, DUSP12, DUSP13A, DUSP13B, DUSP14, DUSP15, DUSP16, DUSP18, DUSP19, DUSP2, DUSP22, DUSP23, DUSP26, DUSP28, DUSP29, DUSP3, DUSP4, DUSP5, DUSP6, DUSP7, DUSP8, DUSP9, DUT, DUX4, DUX4L2, DVL1, DVL2, DVL3, DYDC2, DYNC1H1
DYNC1I2, DYNC1LI1, DYNC1LI2, DYNC2H1, DYNC2I1, DYNC2I2, DYNC2LI1, DYNLL1, DYNLL2, DYNLRB1, DYNLRB2, DYNLT1, DYNLT2B, DYRK1A, DYRK1B, DYRK2, DYRK3, DYSF, E2F1, E2F2, E2F4, E2F5, E2F8, EAF1, EBF1, EBF3, EBI3, EBNA1BP2, EBP, ECE1, ECH1, ECHDC3, ECHS1, ECI1, ECI2, ECT2, EDA, EDAR, EDC3, EDF1, EDIL3, EDN1, EDN3, EDNRA, EDNRB, EEA1, EED, EEF1A1, EEF1A2, EEF1AKMT3
EEF1AKMT4, EEF1B2, EEF1D, EEF1E1, EEF1G, EEF2, EEF2K, EEF2KMT, EEFSEC, EFCAB2, EFCAB6, EFEMP2, EFHB, EFHC1, EFHC2, EFHD2, EFL1, EFNA1, EFNA2, EFNA5, EFNB1, EFNB2, EFNB3, EFR3A, EFTUD2, EGF, EGFLAM, EGFR, EGLN1, EGLN2, EGR1, EHBP1, EHD1, EHMT1, EHMT2, EID1, EIF1, EIF1AD, EIF1AX, EIF2A, EIF2AK2, EIF2AK3, EIF2AK4, EIF2B1, EIF2B2, EIF2B3, EIF2B4, EIF2B5, EIF2D, EIF2S1
EIF2S2, EIF2S3, EIF3A, EIF3B, EIF3C, EIF3D, EIF3E, EIF3F, EIF3G, EIF3H, EIF3I, EIF3J, EIF3K, EIF3L, EIF3M, EIF4A1, EIF4A2, EIF4A3, EIF4B, EIF4E, EIF4E2, EIF4EBP1, EIF4EBP2, EIF4ENIF1, EIF4G1, EIF4G2, EIF4G3, EIF5, EIF5A, EIF5B, EIF6, ELAC1, ELAC2, ELANE, ELAVL1, ELAVL4, ELF1, ELF3, ELF5, ELK1, ELK4, ELL, ELL2, ELMO1, ELMO2, ELOA, ELOB, ELOC, ELOF1, ELOVL7
ELP1, ELP2, ELP3, EMB, EMC1, EMC10, EMC2, EMC3, EMC4, EMC6, EMC7, EMC8, EMC9, EMD, EME1, EME2, EMG1, EMILIN1, EML1, EML2, EML4, EMSY, ENAH, ENDOU, ENDOV, ENG, ENKUR, ENO1, ENO2, ENO3, ENOPH1, ENOSF1, ENPEP, ENPP1, ENPP2, ENPP3, ENPP4, ENPP5, ENPP7, ENTPD4, ENY2, EOLA1, EP300, EP400, EPAS1, EPB41, EPB41L3, EPB42, EPC1, EPCAM
EPDR1, EPG5, EPGN, EPHA1, EPHA2, EPHA3, EPHA4, EPHA5, EPHA7, EPHA8, EPHB1, EPHB2, EPHB3, EPHB4, EPHB6, EPHX2, EPM2A, EPN1, EPO, EPOR, EPRS1, EPS15, EPS8, EPS8L1, EPS8L2, EPS8L3, ERAL1, ERAP1, ERAP2, ERBB2, ERBB3, ERBB4, ERBIN, ERCC1, ERCC2, ERCC3, ERCC4, ERCC5, ERCC6, ERCC6L, ERCC6L2, ERCC8, EREG, ERF, ERG, ERH, ERI1, ERI2, ERI3, ERLEC1
ERN1, ERO1A, ERP27, ERP29, ERP44, ERRFI1, ERVFRD-1, ERVH48-1, ERVK-11, ERVK-24, ERVK-9, ERVW-1, ESCO1, ESD, ESPL1, ESR1, ESR2, ESRP1, ESRRA, ESRRB, ESRRG, ESS2, ESYT2, ETAA1, ETF1, ETFA, ETFB, ETHE1, ETNPPL, ETS1, ETS2, ETV1, ETV4, ETV5, ETV6, ETV7, EVPL, EWSR1, EXD2, EXO1, EXO5, EXOC4, EXOG, EXOSC1, EXOSC10, EXOSC2, EXOSC3, EXOSC4, EXOSC5, EXOSC6
EXOSC7, EXOSC8, EXOSC9, EXT1, EXT2, EXTL3, EYA2, EZH1, EZH2, EZR, F10, F11, F11R, F12, F13A1, F13B, F2, F2R, F2RL1, F2RL3, F3, F5, F7, F8, F8A3, F9, FAAP100, FAAP20, FAAP24, FABP1, FABP2, FABP3, FABP4, FABP5, FABP6, FABP7, FABP9, FADD, FAF1, FAF2, FAHD1, FAIM, FAM111A, FAM181A, FAM181B, FAM20A, FAM20C, FAM32A, FAM3C, FAM50A
FAM83A, FAM83B, FAM83D, FAM91A1, FAN1, FANCA, FANCB, FANCC, FANCD2, FANCE, FANCF, FANCG, FANCI, FANCL, FANCM, FAP, FARP1, FARS2, FARSA, FARSB, FAS, FASLG, FASN, FAT4, FAU, FBH1, FBL, FBLIM1, FBN1, FBP1, FBP2, FBXL17, FBXL19, FBXL2, FBXL3, FBXL5, FBXO11, FBXO22, FBXO3, FBXO30, FBXO31, FBXO4, FBXO41, FBXO44, FBXO5, FBXO7, FBXW11, FBXW7, FBXW8, FCAR
FCER1A, FCER1G, FCER2, FCF1, FCGR1A, FCGR2A, FCGR2B, FCGR2C, FCGR3A, FCGR3B, FCGRT, FCHO1, FCHO2, FCHSD2, FCMR, FCN1, FCN2, FCN3, FCRLA, FDFT1, FDPS, FDX1, FDX2, FECH, FEM1B, FEM1C, FEN1, FER, FERMT2, FERMT3, FES, FETUB, FEV, FFAR1, FFAR2, FFAR3, FFAR4, FGA, FGB, FGD3, FGD5, FGF1, FGF10, FGF12, FGF13, FGF18, FGF19, FGF2, FGF20, FGF21
FGF23, FGF4, FGF8, FGF9, FGFR1, FGFR2, FGFR3, FGFR4, FGG, FGL1, FGR, FH, FHIP1B, FHIT, FHL1, FHL2, FHL3, FHL5, FHOD1, FIBCD1, FICD, FIG4, FIGNL1, FIP1L1, FIS1, FKBP14, FKBP1A, FKBP1B, FKBP2, FKBP3, FKBP4, FKBP5, FKBP6, FKBP8, FKRP, FLAD1, FLCN, FLG, FLI1, FLNA, FLNB, FLNC, FLOT1, FLRT3, FLT1, FLT3, FLT3LG, FLT4, FLVCR1, FLVCR2
FLYWCH1, FMN2, FMNL1, FMNL2, FMOD, FMR1, FN1, FN3K, FNBP1, FNDC3A, FNDC5, FNIP1, FNIP2, FNTA, FNTB, FOLH1, FOLR1, FOLR2, FOS, FOSB, FOXA1, FOXA2, FOXA3, FOXC2, FOXG1, FOXH1, FOXK1, FOXK2, FOXL2, FOXM1, FOXN1, FOXN3, FOXO1, FOXO3, FOXO4, FOXP1, FOXP2, FOXP3, FOXP4, FPR1, FPR2, FRAT1, FRG1, FRMPD1, FRMPD4, FRS2, FRS3, FSAF1, FSCN1, FSHB
FSHR, FST, FSTL3, FTH1, FTL, FTMT, FTO, FTSJ3, FUBP1, FUCA1, FUNDC1, FURIN, FUS, FUT8, FUT9, FUZ, FXN, FXR1, FXR2, FXYD1, FXYD2, FXYD6, FYB1, FYCO1, FYN, FZD1, FZD10, FZD2, FZD3, FZD4, FZD5, FZD6, FZD7, FZD8, FZR1, G3BP1, G3BP2, G6PC1, G6PD, GAA, GAB1, GAB2, GABARAP, GABARAPL1, GABARAPL2, GABBR1, GABBR2, GABRA1, GABRA2, GABRA3
GABRA4, GABRA5, GABRB1, GABRB2, GABRB3, GABRD, GABRG2, GABRP, GABRR1, GAD1, GAD2, GADD45A, GADD45G, GADD45GIP1, GAK, GAL, GALE, GALK1, GALK2, GALM, GALNS, GALNT10, GALNT12, GALNT2, GALNT4, GALNT7, GALR1, GALR2, GALT, GAMT, GAN, GANAB, GAPDH, GAPDHS, GAR1, GAREM1, GARRE1, GARS1, GART, GAS1, GAS6, GAS7, GAS8, GAST, GATA1, GATA2, GATA3, GATA4, GATAD1, GATAD2A
GATD1, GATM, GBA1, GBA3, GBE1, GBP1, GBP2, GBP5, GBX1, GC, GCA, GCC2, GCDH, GCG, GCGR, GCH1, GCHFR, GCK, GCKR, GDA, GDAP1, GDAP2, GDF11, GDF15, GDF2, GDF5, GDNF, GEM, GEMIN2, GEMIN5, GEMIN6, GEMIN7, GEMIN8, GEN1, GET1, GET3, GET4, GFAP, GFER, GFM1, GFM2, GFOD1, GFPT1, GFRA1, GFRA2, GFRA3, GFRAL, GFUS, GGA1, GGA2
GGA3, GGACT, GGCT, GGCX, GGH, GGNBP2, GGPS1, GGT1, GH1, GHR, GHRH, GHRHR, GHRL, GHSR, GID4, GID8, GIGYF1, GIGYF2, GIMAP1, GIMAP2, GIMAP4, GIMAP5, GIMAP7, GINS1, GINS2, GINS3, GINS4, GIP, GIPC2, GIPR, GJA1, GJB1, GJB2, GJC1, GJC3, GJD2, GJD4, GLA, GLB1, GLCE, GLDC, GLDN, GLE1, GLI1, GLI3, GLIPR1, GLIPR2, GLMN, GLO1, GLOD4

Category: 3D-structure (part 1 of 3)